Curated chemical-gene interactions, Comparative Toxicogenomics Database
Organism: Homo sapiens

The compound metabolite results in decreased activity of protein:
- ABCB11, ABCC2, ABCC3, ABCC4, SLC10A1 (PMID 26507107)

The compound results in decreased activity of protein:
- CYP1A1, CYP1B1 (PMID 33814510)
- ABCB11 (PMID 23956101)

The compound results in increased export of:
- MIR122 (PMID 29029277)

Interactions in context:
- Cyclosporine promotes the reaction [SULT1C3 protein results in increased sulfation of and results in increased activity of and results in increased susceptibility to the compound] (PMID 26660633)
- SULT1C3 protein results in increased sulfation of and results in increased activity of and results in increased susceptibility to the compound (PMID 26660633)

Effects on cell and tissue processes:
- the compound results in increased cell population proliferation, in T-Lymphocytes, Cells, Cultured (PMID 36503817)

Compound: Tolvaptan (MeSH D000077602)
